# Pyrazosulfuron
KEGG compound C18889

[Properties]
  Formula: C12H14N6O7S
  Exact mass: 386.0645
  Mol weight: 386.3406

[Classification]
  Pesticides > Pesticides > Herbicides > Sulfonylurea herbicides

[Cross-references]
  CAS: 98389-04-9
  PubChem: 124489561
  ChEBI: 82037
  PDB-CCD: JV6[PDBj]
